# DNA polymerase epsilon complex
Organism: Schizosaccharomyces pombe 972h-
Complex Portal accession: CPX-2111
Also called: Epsilon DNA polymerase complex; Pol epsilon
Assembly: Heterotetramer

Believed to play a role in the elongation of both leading and lagging strands of chromosomal DNA in eukaryotic cells. Required for DNA replication, DNA repair, transcriptional silencing and sister-chromatid cohesion.

Gene Ontology: DNA-directed DNA polymerase activity (GO:0003887); epsilon DNA polymerase complex (GO:0008622); double-stranded DNA binding (GO:0003690); DNA-dependent DNA replication (GO:0006261)

Components:
1. dpb3 (DNA polymerase epsilon subunit C, UniProt C6Y4D0), 1 copy
2. tetra-mu3-sulfido-tetrairon (CHEBI:49883), 1 copy
3. dpb2 (DNA polymerase epsilon subunit B, UniProt O94263), 1 copy
4. pol2 (DNA polymerase epsilon catalytic subunit A, UniProt P87154), 1 copy
5. dpb4 (DNA polymerase epsilon subunit D, UniProt P87174), 1 copy

EC: 2.7.7.7
Rhea reactions: RHEA:22508
PDB structures: 5y26
Evidence: biological system reconstruction evidence based on inference from background scientific knowledge used in manual assertion (ECO:0005547)
References: PMID 29109278, PMID 11416129, PMID 9605404, PMID 12806123